Organism: Homo sapiens
Source: DisGeNet, disease

Members (4):
1. FBXO38, HSPB1, HSPB3, HSPB8

Category: Distal Hereditary Motor Neuropathy, Type II